Causal activity model. Organism: Saccharomyces cerevisiae S288C.

Other statements:
- SMK1 (located in prospore membrane leading edge) [PMID 33466572]

Gene products: SMK1

Model: enabled by SMK1 Scer